p53 Signaling Network (SPIKE map) (part 2 of 2)

Organism: Homo sapiens

This gene encodes tumor protein p53, which responds to diverse cellular stresses to regulate target genes that induce cell cycle arrest, apoptosis, senescence, DNA repair, or changes in metabolism. p53 is a DNA-binding protein containing transcription activation, DNA-binding, and oligomerization domains. It is postulated to bind to a p53-binding site and activate expression of downstream genes that inhibit growth and/or invasion, and thus function as a tumor suppressor. Mutants of p53 that frequently occur in a number of different human cancers fail to bind the consensus DNA binding site, and hence cause the loss of tumor suppressor activity. In its anti-cancer role, p53 works through several mechanisms: (i) It can activate DNA repair proteins when DNA has sustained damage. (ii) It can induce growth arrest by holding the cell cycle at the G1/S regulation point on DNA damage recognition (if it holds the cell here for long enough, the DNA repair proteins will have time to fix the damage and the cell will be allowed to continue the cell cycle.) (iii) It can initiate apoptosis, the programmed cell death, if the DNA damage proves to be irreparable.

74. Regulation_of_RB1_on_E2F2_using_Physical Interaction (conformational transition): NonActive_E2F2 => Active_E2F2
   inhibitor: Active_RB1
75. Regulation_of_RB1_on_E2F3_using_Physical Interaction (conformational transition): NonActive_E2F3 => Active_E2F3
   inhibitor: Active_RB1
76. Regulation_of_PPM1D_on_MAPK11_using_Dephosphorylation (dephosphorylation): NonActive_MAPK11 => Active_MAPK11
   inhibitor: Active_PPM1D
77. Regulation_of_PPM1D_on_MAPK12_using_Dephosphorylation (dephosphorylation): NonActive_MAPK12 => Active_MAPK12
   inhibitor: Active_PPM1D
78. Regulation_of_PPM1D_on_MAPK13_using_Dephosphorylation (dephosphorylation): NonActive_MAPK13 => Active_MAPK13
   inhibitor: Active_PPM1D
79. Regulation_of_PPM1D_on_MAPK14_using_Dephosphorylation (dephosphorylation): NonActive_MAPK14 => Active_MAPK14
   inhibitor: Active_PPM1D
80. Regulation_of_HIST4H4_on_TP53BP1_using_Physical Interaction (conformational transition): NonActive_TP53BP1 => Active_TP53BP1
   catalyst: Active_HIST4H4
81. Regulation_of_HIST1H4F_on_TP53BP1_using_Physical Interaction (conformational transition): NonActive_TP53BP1 => Active_TP53BP1
   catalyst: Active_HIST1H4F
82. Regulation_of_HIST1H4A_on_TP53BP1_using_Physical Interaction (conformational transition): NonActive_TP53BP1 => Active_TP53BP1
   catalyst: Active_HIST1H4A
83. Regulation_of_HIST1H4B_on_TP53BP1_using_Physical Interaction (conformational transition): NonActive_TP53BP1 => Active_TP53BP1
   catalyst: Active_HIST1H4B
84. Regulation_of_HIST1H4C_on_TP53BP1_using_Physical Interaction (conformational transition): NonActive_TP53BP1 => Active_TP53BP1
   catalyst: Active_HIST1H4C
85. Regulation_of_HIST1H4D_on_TP53BP1_using_Physical Interaction (conformational transition): NonActive_TP53BP1 => Active_TP53BP1
   catalyst: Active_HIST1H4D
86. Regulation_of_HIST1H4E_on_TP53BP1_using_Physical Interaction (conformational transition): NonActive_TP53BP1 => Active_TP53BP1
   catalyst: Active_HIST1H4E
87. Regulation_of_HIST1H4H_on_TP53BP1_using_Physical Interaction (conformational transition): NonActive_TP53BP1 => Active_TP53BP1
   catalyst: Active_HIST1H4H
88. Regulation_of_HIST1H4I_on_TP53BP1_using_Physical Interaction (conformational transition): NonActive_TP53BP1 => Active_TP53BP1
   catalyst: Active_HIST1H4I
89. Regulation_of_HIST1H4J_on_TP53BP1_using_Physical Interaction (conformational transition): NonActive_TP53BP1 => Active_TP53BP1
   catalyst: Active_HIST1H4J
90. Regulation_of_HIST1H4K_on_TP53BP1_using_Physical Interaction (conformational transition): NonActive_TP53BP1 => Active_TP53BP1
   catalyst: Active_HIST1H4K
91. Regulation_of_HIST1H4L_on_TP53BP1_using_Physical Interaction (conformational transition): NonActive_TP53BP1 => Active_TP53BP1
   catalyst: Active_HIST1H4L
92. Regulation_of_HIST2H4A_on_TP53BP1_using_Physical Interaction (conformational transition): NonActive_TP53BP1 => Active_TP53BP1
   catalyst: Active_HIST2H4A
93. Regulation_of_HIST2H4B_on_TP53BP1_using_Physical Interaction (conformational transition): NonActive_TP53BP1 => Active_TP53BP1
   catalyst: Active_HIST2H4B
94. Regulation_of_MAPK8_on_TP53_using_Phosphorylation (phosphorylation): NonActive_TP53 => Active_TP53
   catalyst: Active_MAPK8
95. Regulation_of_MAPK9_on_TP53_using_Phosphorylation (phosphorylation): NonActive_TP53 => Active_TP53
   catalyst: Active_MAPK9
96. Regulation_of_MAPK10_on_TP53_using_Phosphorylation (phosphorylation): NonActive_TP53 => Active_TP53
   catalyst: Active_MAPK10
97. Regulation_of_PADI4_on_HIST2H3C_using_Other: NonActive_HIST2H3C => Active_HIST2H3C
   inhibitor: Active_PADI4
98. Regulation_of_PADI4_on_HIST1H3A_using_Other: NonActive_HIST1H3A => Active_HIST1H3A
   inhibitor: Active_PADI4
99. Regulation_of_PADI4_on_HIST1H3B_using_Other: NonActive_HIST1H3B => Active_HIST1H3B
   inhibitor: Active_PADI4
100. Regulation_of_PADI4_on_HIST1H3C_using_Other: NonActive_HIST1H3C => Active_HIST1H3C
   inhibitor: Active_PADI4
101. Regulation_of_PADI4_on_HIST1H2AD_using_Other: NonActive_HIST1H2AD => Active_HIST1H2AD
   inhibitor: Active_PADI4
102. Regulation_of_PADI4_on_HIST1H3E_using_Other: NonActive_HIST1H3E => Active_HIST1H3E
   inhibitor: Active_PADI4
103. Regulation_of_PADI4_on_HIST1H3F_using_Other: NonActive_HIST1H3F => Active_HIST1H3F
   inhibitor: Active_PADI4
104. Regulation_of_PADI4_on_HIST1H3G_using_Other: NonActive_HIST1H3G => Active_HIST1H3G
   inhibitor: Active_PADI4
105. Regulation_of_PADI4_on_HIST1H3H_using_Other: NonActive_HIST1H3H => Active_HIST1H3H
   inhibitor: Active_PADI4
106. Regulation_of_PADI4_on_HIST1H3I_using_Other: NonActive_HIST1H3I => Active_HIST1H3I
   inhibitor: Active_PADI4
107. Regulation_of_PADI4_on_HIST1H3J_using_Other: NonActive_HIST1H3J => Active_HIST1H3J
   inhibitor: Active_PADI4
108. Regulation_of_PADI4_on_H3F3A_using_Other: NonActive_H3F3A => Active_H3F3A
   inhibitor: Active_PADI4
109. Regulation_of_PADI4_on_H3F3B_using_Other: NonActive_H3F3B => Active_H3F3B
   inhibitor: Active_PADI4
110. Regulation_of_PADI4_on_HIST2H3A_using_Other: NonActive_HIST2H3A => Active_HIST2H3A
   inhibitor: Active_PADI4
111. Regulation_of_PADI4_on_HIST2H3D_using_Other: NonActive_HIST2H3D => Active_HIST2H3D
   inhibitor: Active_PADI4
112. Regulation_of_MAPK4_on_TP53_using_Phosphorylation (phosphorylation): NonActive_TP53 => Active_TP53
   catalyst: Active_MAPK4
113. Regulation_of_MAPK6_on_TP53_using_Phosphorylation (phosphorylation): NonActive_TP53 => Active_TP53
   catalyst: Active_MAPK6
114. Regulation_of_MAPK7_on_TP53_using_Phosphorylation (phosphorylation): NonActive_TP53 => Active_TP53
   catalyst: Active_MAPK7
115. Regulation_of_MAPK1_on_TP53_using_Phosphorylation (phosphorylation): NonActive_TP53 => Active_TP53
   catalyst: Active_MAPK1
116. Regulation_of_MAPK3_on_TP53_using_Phosphorylation (phosphorylation): NonActive_TP53 => Active_TP53
   catalyst: Active_MAPK3
117. Regulation_of_HIST2H3C_on_TP53BP1_using_Physical Interaction (conformational transition): NonActive_TP53BP1 => Active_TP53BP1
   catalyst: Active_HIST2H3C
118. Regulation_of_HIST1H3A_on_TP53BP1_using_Physical Interaction (conformational transition): NonActive_TP53BP1 => Active_TP53BP1
   catalyst: Active_HIST1H3A
119. Regulation_of_HIST1H3B_on_TP53BP1_using_Physical Interaction (conformational transition): NonActive_TP53BP1 => Active_TP53BP1
   catalyst: Active_HIST1H3B
120. Regulation_of_HIST1H3C_on_TP53BP1_using_Physical Interaction (conformational transition): NonActive_TP53BP1 => Active_TP53BP1
   catalyst: Active_HIST1H3C
121. Regulation_of_HIST1H2AD_on_TP53BP1_using_Physical Interaction (conformational transition): NonActive_TP53BP1 => Active_TP53BP1
   catalyst: Active_HIST1H2AD
122. Regulation_of_HIST1H3E_on_TP53BP1_using_Physical Interaction (conformational transition): NonActive_TP53BP1 => Active_TP53BP1
   catalyst: Active_HIST1H3E
123. Regulation_of_HIST1H3F_on_TP53BP1_using_Physical Interaction (conformational transition): NonActive_TP53BP1 => Active_TP53BP1
   catalyst: Active_HIST1H3F
124. Regulation_of_HIST1H3G_on_TP53BP1_using_Physical Interaction (conformational transition): NonActive_TP53BP1 => Active_TP53BP1
   catalyst: Active_HIST1H3G
125. Regulation_of_HIST1H3H_on_TP53BP1_using_Physical Interaction (conformational transition): NonActive_TP53BP1 => Active_TP53BP1
   catalyst: Active_HIST1H3H
126. Regulation_of_HIST1H3I_on_TP53BP1_using_Physical Interaction (conformational transition): NonActive_TP53BP1 => Active_TP53BP1
   catalyst: Active_HIST1H3I
127. Regulation_of_HIST1H3J_on_TP53BP1_using_Physical Interaction (conformational transition): NonActive_TP53BP1 => Active_TP53BP1
   catalyst: Active_HIST1H3J
128. Regulation_of_H3F3A_on_TP53BP1_using_Physical Interaction (conformational transition): NonActive_TP53BP1 => Active_TP53BP1
   catalyst: Active_H3F3A
129. Regulation_of_H3F3B_on_TP53BP1_using_Physical Interaction (conformational transition): NonActive_TP53BP1 => Active_TP53BP1
   catalyst: Active_H3F3B
130. Regulation_of_HIST2H3A_on_TP53BP1_using_Physical Interaction (conformational transition): NonActive_TP53BP1 => Active_TP53BP1
   catalyst: Active_HIST2H3A
131. Regulation_of_HIST2H3D_on_TP53BP1_using_Physical Interaction (conformational transition): NonActive_TP53BP1 => Active_TP53BP1
   catalyst: Active_HIST2H3D
132. Regulation_of_BCL2_on_BAX_using_Other: NonActive_BAX => Active_BAX
   inhibitor: Active_BCL2
133. Regulation_of_BCL2_on_BAK1_using_Other: NonActive_BAK1 => Active_BAK1
   inhibitor: Active_BCL2
134. Regulation_of_BCL2_on_BOK_using_Other: NonActive_BOK => Active_BOK
   inhibitor: Active_BCL2
135. Regulation_of_BCL2L1_on_BAX_using_Other: NonActive_BAX => Active_BAX
   inhibitor: Active_BCL2L1
136. Regulation_of_BCL2L1_on_BAK1_using_Other: NonActive_BAK1 => Active_BAK1
   inhibitor: Active_BCL2L1
137. Regulation_of_BCL2L1_on_BOK_using_Other: NonActive_BOK => Active_BOK
   inhibitor: Active_BCL2L1
138. Regulation_of_BCL2L2_on_BAX_using_Other: NonActive_BAX => Active_BAX
   inhibitor: Active_BCL2L2
139. Regulation_of_BCL2L2_on_BAK1_using_Other: NonActive_BAK1 => Active_BAK1
   inhibitor: Active_BCL2L2
140. Regulation_of_BCL2L2_on_BOK_using_Other: NonActive_BOK => Active_BOK
   inhibitor: Active_BCL2L2
141. Regulation_of_MCL1_on_BAX_using_Other: NonActive_BAX => Active_BAX
   inhibitor: Active_MCL1
142. Regulation_of_MCL1_on_BAK1_using_Other: NonActive_BAK1 => Active_BAK1
   inhibitor: Active_MCL1
143. Regulation_of_MCL1_on_BOK_using_Other: NonActive_BOK => Active_BOK
   inhibitor: Active_MCL1
144. Regulation_of_BCL2A1_on_BAX_using_Other: NonActive_BAX => Active_BAX
   inhibitor: Active_BCL2A1
145. Regulation_of_BCL2A1_on_BAK1_using_Other: NonActive_BAK1 => Active_BAK1
   inhibitor: Active_BCL2A1
146. Regulation_of_BCL2A1_on_BOK_using_Other: NonActive_BOK => Active_BOK
   inhibitor: Active_BCL2A1
147. Regulation_of_BCL2L10_on_BAX_using_Other: NonActive_BAX => Active_BAX
   inhibitor: Active_BCL2L10
148. Regulation_of_BCL2L10_on_BAK1_using_Other: NonActive_BAK1 => Active_BAK1
   inhibitor: Active_BCL2L10
149. Regulation_of_BCL2L10_on_BOK_using_Other: NonActive_BOK => Active_BOK
   inhibitor: Active_BCL2L10
150. Regulation_of_TP53_on_PRC1_using_Transcription Regulation (transcription): mRNA_PRC1 => Active_PRC1
   inhibitor: Active_TP53
151. Regulation_of_TP53_on_TRIM22_using_Transcription Regulation (transcription): mRNA_TRIM22 => Active_TRIM22
   catalyst: Active_TP53
152. Regulation_of_TP53_on_DAPK1_using_Transcription Regulation (transcription): mRNA_DAPK1 => Active_DAPK1
   catalyst: Active_TP53
153. Regulation_of_E2F1_on_PPM1D_using_Transcription Regulation (transcription): mRNA_PPM1D => Active_PPM1D
   catalyst: Active_E2F1
154. Regulation_of_TP53_on_ATF3_using_Transcription Regulation (transcription): mRNA_ATF3 => Active_ATF3
   catalyst: Active_TP53
155. Regulation_of_TP53_on_MIR605_using_Transcription Regulation (transcription): mRNA_MIR605 => Active_MIR605
   catalyst: Active_TP53
156. Regulation_of_ATF2_on_ATF3_using_Transcription Regulation (transcription): mRNA_ATF3 => Active_ATF3
   catalyst: Active_ATF2
157. Regulation_of_TP53_on_HSP90AB1_using_Transcription Regulation (transcription): mRNA_HSP90AB1 => Active_HSP90AB1
   inhibitor: Active_TP53
158. Regulation_of_MIR504_on_TP53_using_mRNA stability (translation): mRNA_TP53 => NonActive_TP53
   inhibitor: Active_MIR504
159. Regulation_of_TP53_on_FDXR_using_Transcription Regulation (transcription): mRNA_FDXR => Active_FDXR
   catalyst: Active_TP53
160. Regulation_of_TP53_on_IER3_using_Transcription Regulation (transcription): mRNA_IER3 => Active_IER3
   inhibitor: Active_TP53
161. Regulation_of_TP53_on_RRM2B_using_Transcription Regulation (transcription): mRNA_RRM2B => Active_RRM2B
   catalyst: Active_TP53
162. Regulation_of_TP53_on_TP53INP1_using_Transcription Regulation (transcription): mRNA_TP53INP1 => Active_TP53INP1
   catalyst: Active_TP53
163. Regulation_of_TP53_on_C12orf5_using_Transcription Regulation (transcription): mRNA_C12orf5 => Active_C12orf5
   catalyst: Active_TP53
164. Regulation_of_TP73_on_TP53INP1_using_Transcription Regulation (transcription): mRNA_TP53INP1 => Active_TP53INP1
   catalyst: Active_TP73
165. Regulation_of_EGR1_on_TP53_using_Transcription Regulation (transcription): mRNA_TP53 => NonActive_TP53
   catalyst: Active_EGR1
166. Regulation_of_TP53_on_TRAF4_using_Transcription Regulation (transcription): mRNA_TRAF4 => Active_TRAF4
   catalyst: Active_TP53
167. Regulation_of_TP53_on_BBC3_using_Transcription Regulation (transcription): mRNA_BBC3 => Active_BBC3
   catalyst: Active_TP53
168. Regulation_of_TP53_on_LRDD_using_Transcription Regulation (transcription): mRNA_LRDD => Active_LRDD
   catalyst: Active_TP53
169. Regulation_of_TP53_on_FAS_using_Transcription Regulation (transcription): mRNA_FAS => NonActive_FAS
   catalyst: Active_TP53
170. Regulation_of_TP53_on_BTG2_using_Transcription Regulation (transcription): mRNA_BTG2 => Active_BTG2
   catalyst: Active_TP53
171. Regulation_of_MIR125B1_on_TP53_using_mRNA stability (translation): mRNA_TP53 => NonActive_TP53
   inhibitor: Active_MIR125B1
172. Regulation_of_MIR125B2_on_TP53_using_mRNA stability (translation): mRNA_TP53 => NonActive_TP53
   inhibitor: Active_MIR125B2
173. Regulation_of_TP53_on_FASLG_using_Transcription Regulation (transcription): mRNA_FASLG => Active_FASLG
   catalyst: Active_TP53
174. Regulation_of_TP53_on_PPM1D_using_Transcription Regulation (transcription): mRNA_PPM1D => Active_PPM1D
   catalyst: Active_TP53
175. Regulation_of_EGR1_on_CDKN1A_using_Transcription Regulation (transcription): mRNA_CDKN1A => Active_CDKN1A
   catalyst: Active_EGR1
176. Regulation_of_TP53_on_DDB2_using_Transcription Regulation (transcription): mRNA_DDB2 => Active_DDB2
   catalyst: Active_TP53
177. Regulation_of_TP53_on_CCNG1_using_Transcription Regulation (transcription): mRNA_CCNG1 => Active_CCNG1
   catalyst: Active_TP53
178. Regulation_of_TP53_on_FBXW7_using_Transcription Regulation (transcription): mRNA_FBXW7 => Active_FBXW7
   catalyst: Active_TP53
179. Regulation_of_TP53_on_RB1_using_Transcription Regulation (transcription): mRNA_RB1 => Active_RB1
   catalyst: Active_TP53
180. Regulation_of_TP53_on_PTEN_using_Transcription Regulation (transcription): mRNA_PTEN => Active_PTEN
   catalyst: Active_TP53
181. Regulation_of_TP53_on_MDM2_using_Transcription Regulation (transcription): mRNA_MDM2 => NonActive_MDM2
   catalyst: Active_TP53
182. Regulation_of_TP53_on_CDKN1A_using_Transcription Regulation (transcription): mRNA_CDKN1A => Active_CDKN1A
   catalyst: Active_TP53
183. Regulation_of_TP53_on_APAF1_using_Transcription Regulation (transcription): mRNA_APAF1 => NonActive_APAF1
   catalyst: Active_TP53
184. Regulation_of_TP53_on_TP53AIP1_using_Transcription Regulation (transcription): mRNA_TP53AIP1 => Active_TP53AIP1
   catalyst: Active_TP53
185. Regulation_of_TP53_on_BAX_using_Transcription Regulation (transcription): mRNA_BAX => NonActive_BAX
   catalyst: Active_TP53
186. Regulation_of_TP53_on_CDC20_using_Transcription Regulation (transcription): mRNA_CDC20 => Active_CDC20
   inhibitor: Active_TP53
187. Regulation_of_TP53_on_DUSP5_using_Transcription Regulation (transcription): mRNA_DUSP5 => Active_DUSP5
   catalyst: Active_TP53
188. Regulation_of_TP53_on_GTSE1_using_Transcription Regulation (transcription): mRNA_GTSE1 => Active_GTSE1
   catalyst: Active_TP53
189. Regulation_of_TP53_on_BID_using_Transcription Regulation (transcription): mRNA_BID => Active_BID
   catalyst: Active_TP53
190. Regulation_of_TP53_on_BCL2_using_Transcription Regulation (transcription): mRNA_BCL2 => Active_BCL2
   inhibitor: Active_TP53
191. Regulation_of_TP53_on_GADD45A_using_Transcription Regulation (transcription): mRNA_GADD45A => Active_GADD45A
   catalyst: Active_TP53
192. Regulation_of_TP53_on_PMAIP1_using_Transcription Regulation (transcription): mRNA_PMAIP1 => Active_PMAIP1
   catalyst: Active_TP53
193. Regulation_of_TP53_on_CASP6_using_Transcription Regulation (transcription): mRNA_CASP6 => Active_CASP6
   catalyst: Active_TP53
194. Regulation_of_TP53_on_CASP10_using_Transcription Regulation (transcription): mRNA_CASP10 => Active_CASP10
   catalyst: Active_TP53
195. Regulation_of_TP53_on_CASP1_using_Transcription Regulation (transcription): mRNA_CASP1 => Active_CASP1
   catalyst: Active_TP53
196. Regulation_of_TP53_on_C13orf15_using_Transcription Regulation (transcription): mRNA_C13orf15 => Active_C13orf15
   catalyst: Active_TP53
197. Regulation_of_TP53_on_BNIP3L_using_Transcription Regulation (transcription): mRNA_BNIP3L => Active_BNIP3L
   catalyst: Active_TP53
198. Regulation_of_TP53_on_BCL6_using_Transcription Regulation (transcription): mRNA_BCL6 => Active_BCL6
   catalyst: Active_TP53
199. Regulation_of_TP53_on_TP73_using_Transcription Regulation (transcription): mRNA_TP73 => Active_TP73
   catalyst: Active_TP53
200. Regulation_of_TP53_on_TP63_using_Transcription Regulation (transcription): mRNA_TP63 => Active_TP63
   catalyst: Active_TP53
201. Regulation_of_TP53_on_RAD51_using_Transcription Regulation (transcription): mRNA_RAD51 => Active_RAD51
   inhibitor: Active_TP53
202. Regulation_of_TP53_on_MLH1_using_Transcription Regulation (transcription): mRNA_MLH1 => Active_MLH1
   catalyst: Active_TP53
203. Regulation_of_TP53_on_PMS2_using_Transcription Regulation (transcription): mRNA_PMS2 => Active_PMS2
   catalyst: Active_TP53
204. Regulation_of_TP53_on_CDC25C_using_Transcription Regulation (transcription): mRNA_CDC25C => Active_CDC25C
   inhibitor: Active_TP53
205. Regulation_of_WRAP53_on_TP53_using_mRNA stability (translation): mRNA_TP53 => NonActive_TP53
   catalyst: Active_WRAP53
206. Regulation_of_TP53_on_MSH2_using_Transcription Regulation (transcription): mRNA_MSH2 => Active_MSH2
   catalyst: Active_TP53
207. Regulation_of_TP53_on_PCNA_using_Transcription Regulation (transcription): mRNA_PCNA => NonActive_PCNA
   catalyst: Active_TP53
208. Regulation_of_TP53_on_PADI4_using_Transcription Regulation (transcription): mRNA_PADI4 => Active_PADI4
   catalyst: Active_TP53
209. Regulation_of_TP53_on_DUSP1_using_Transcription Regulation (transcription): mRNA_DUSP1 => Active_DUSP1
   catalyst: Active_TP53
210. Regulation_of_TP53_on_SESN2_using_Transcription Regulation (transcription): mRNA_SESN2 => Active_SESN2
   catalyst: Active_TP53
211. Regulation_of_TP53_on_SESN3_using_Transcription Regulation (transcription): mRNA_SESN3 => Active_SESN3
   catalyst: Active_TP53
212. Regulation_of_TP53_on_SESN1_using_Transcription Regulation (transcription): mRNA_SESN1 => Active_SESN1
   catalyst: Active_TP53
213. Regulation_of_E2F1_on_CDKN2A_using_Transcription Regulation (transcription): mRNA_CDKN2A => Active_CDKN2A
   catalyst: Active_E2F1
214. Regulation_of_E2F2_on_CDKN2A_using_Transcription Regulation (transcription): mRNA_CDKN2A => Active_CDKN2A
   catalyst: Active_E2F2
215. Regulation_of_E2F3_on_CDKN2A_using_Transcription Regulation (transcription): mRNA_CDKN2A => Active_CDKN2A
   catalyst: Active_E2F3
216. Regulation_of_TP53_on_MIR34A_using_Transcription Regulation (transcription): mRNA_MIR34A => Active_MIR34A
   catalyst: Active_TP53
217. Regulation_of_TP53_on_MIR34C_using_Transcription Regulation (transcription): mRNA_MIR34C => Active_MIR34C
   catalyst: Active_TP53
218. Regulation_of_TP53_on_MIR34B_using_Transcription Regulation (transcription): mRNA_MIR34B => Active_MIR34B
   catalyst: Active_TP53